squalene synthase
Class: enzyme
Family: Lanosterol biosynthesis pathway
Genes: human FDFT1; mouse Fdft1; rat Fdft1

Ligands:
- Approved drug: ibandronic acid (inhibitor, inhibition; pIC50 6.2; rat; PMID 20299227)
- 1-allyl-2-[3-(isopropylamino)propoxy]-9H-carbazole (inhibitor, inhibition; pIC50 7.2; rat; PMID 15498666)
- 1-allyl-2-[3-(isopropylamino)propoxy]-9H-carbazole (inhibitor, inhibition; pIC50 7.5; human; PMID 15498666)
- 1-allyl-2-[3-(isopropylamino)propoxy]-9H-xanthen-9-one (inhibitor, inhibition; pIC50 6.9; human; PMID 15498666)
- 1-allyl-2-[3-(isopropylamino)propoxy]-9H-xanthen-9-one (inhibitor, inhibition; pIC50 6.9; rat; PMID 15498666)
- BPH-830 (inhibitor, inhibition; pKi 6.3; human; PMID 19456099)
- CP-294838 (inhibitor, inhibition; pIC50 6.9; rat; PMID 9473303)
- E5700 (inhibitor, inhibition; pIC50 8.8; human; PMID 17371809)
- J-104118 (inhibitor, inhibition; pIC50 9.1; human)
- J-104118 (inhibitor, inhibition; pIC50 9.3; human)
- J-104123 (inhibitor, inhibition; pIC50 8.6; human)
- L-731120 (inhibitor, inhibition; pIC50 6.6; rat)
- L-731128 (inhibitor, inhibition; pIC50 6.1; rat)
- L-735021 (inhibitor, inhibition; pIC50 9.8; rat; PMID 7966163)
- NB-598 (inhibitor, inhibition; pIC50 7.7; human; PMID 7650673)
- SQ-109 (inhibitor, inhibition; pKi 6.1; human; PMID 22486710)
- SQ-34919 (inhibitor, inhibition; pIC50 9.0; rat; PMID 7629799)
- SQ-34919 (inhibitor, inhibition; pIC50 9.0; rat; PMID 8576905)
- YM-75440 (inhibitor, inhibition; pIC50 7.2; human; PMID 15498666)
- compound 1 [Overhand et al., 1997] (inhibitor, inhibition; pIC50 7.7; human)
- compound 1 [PMID: 8496942] (inhibitor, inhibition; pIC50 7.0; rat; PMID 8496942)
- compound 1 [PMID: 8496942] (inhibitor, inhibition; pIC50 5.2; rat; PMID 8496942)
- compound 10 [PMID: 18754614] (inhibitor, inhibition; pIC50 5.3; rat; PMID 18754614)
- compound 11 [PMID: 7473541] (inhibitor, inhibition; pIC50 5.8; rat; PMID 7473541)
- compound 12 [PMID: 20299227] (inhibitor, inhibition; pIC50 4.8; rat; PMID 20299227)
- compound 12 [Wattanasin et al.,1997] (inhibitor, inhibition; pIC50 6.8; rat)
- compound 12 [Wattanasin et al.,1997] (inhibitor, inhibition; pIC50 6.6; rat)
- compound 13 [PMID: 19456099] (inhibitor, inhibition; pKi 6.3; human; PMID 19456099)
- compound 14 [PMID: 19191557] (inhibitor, inhibition; pIC50 5.4; human; PMID 19191557)
- compound 14 [PMID: 9871507] (inhibitor, inhibition; pIC50 6.6; rat; PMID 9871507)
- compound 15 [Biller et al., 1993] (inhibitor, inhibition; pIC50 6.9; rat)
- compound 15 [PMID: 19456099] (inhibitor, inhibition; pKi 6.5; human; PMID 19456099)
- compound 15 [PMID: 8709131] (inhibitor, inhibition; pIC50 8.4; rat; PMID 8709131)
- compound 15a [PMID: 22464687] (inhibitor, inhibition; pIC50 8.9; human; PMID 22464687)
- compound 16a [Sharratt et al., 1994] (inhibitor, inhibition; pIC50 8.0; rat)
- compound 17 [PMID: 18754614] (inhibitor, inhibition; pIC50 5.2; rat; PMID 18754614)
- compound 17 [PMID: 8709131] (inhibitor, inhibition; pIC50 8.3; rat; PMID 8709131)
- compound 17 [Shechter et al., 1996] (inhibitor, inhibition; pIC50 5.7; rat)
- compound 18 [PMID: 18754614] (inhibitor, inhibition; pIC50 5.4; rat; PMID 18754614)
- compound 19 [PMID: 18754614] (inhibitor, inhibition; pIC50 5.5; rat; PMID 18754614)
- compound 19 [PMID: 19191557] (inhibitor, inhibition; pIC50 4.9; human; PMID 19191557)
- compound 19 [PMID: 7473541] (inhibitor, inhibition; pIC50 10.3; rat; PMID 7473541)
- compound 1c [Brown et al., 1997] (inhibitor, inhibition; pKi 7.4; human)
- compound 1e [Brown et al., 1997] (inhibitor, inhibition; pKi 8.7; rat)
- compound 20 [PMID: 20299227] (inhibitor, inhibition; pIC50 5.4; rat; PMID 20299227)
- compound 20 [PMID: 7473541] (inhibitor, inhibition; pIC50 9.2; rat; PMID 7473541)
- compound 20 [Shechter et al., 1996] (inhibitor, inhibition; pIC50 5.3; rat)
- compound 21 [PMID: 19191557] (inhibitor, inhibition; pIC50 8.3; human; PMID 19191557)
- compound 21 [PMID: 7473541] (inhibitor, inhibition; pIC50 11.4; rat; PMID 7473541)
- compound 23 [PMID: 8709131] (inhibitor, inhibition; pIC50 8.5; rat; PMID 8709131)
- compound 28 [PMID: 7473541] (inhibitor, inhibition; pIC50 9.7; rat; PMID 7473541)
- compound 2a (+) [PMID: 8709131] (inhibitor, inhibition; pIC50 8.2; rat; PMID 8709131)
- compound 2d [PMID: 7629799] (inhibitor, inhibition; pIC50 8.6; rat; PMID 7629799)
- compound 2e [PMID: 7629799] (inhibitor, inhibition; pIC50 8.6; rat; PMID 7629799)
- compound 3 [PMID: 19191557] (inhibitor, inhibition; pIC50 8.5; human; PMID 19191557)
- compound 32 [PMID: 19191557] (inhibitor, inhibition; pIC50 8.7; human; PMID 19191557)
- compound 35 [PMID: 19191557] (inhibitor, inhibition; pIC50 8.4; human; PMID 19191557)
- compound 3a [PMID: 12238936] (inhibitor, inhibition; pIC50 7.8; human; PMID 12238936)
- compound 3f [PMID: 12238936] (inhibitor, inhibition; pIC50 7.8; human; PMID 12238936)
- compound 3f [PMID: 7966163] (inhibitor, inhibition; pIC50 9.9; rat; PMID 7966163)
- compound 4 [Brinkman et al., 1996] (inhibitor, inhibition; pIC50 8.0; rat)
- compound 4 [PMID: 18754614] (inhibitor, inhibition; pIC50 5.2; rat; PMID 18754614)
- compound 4 [PMID: 8576905] (inhibitor, inhibition; pIC50 7.8; rat; PMID 8576905)
- compound 4 [PMID: 8709131] (inhibitor, inhibition; pIC50 8.0; rat; PMID 8709131)
- compound 4e [PMID: 7966163] (inhibitor, inhibition; pIC50 10.2; rat; PMID 7966163)
- compound 4g [PMID: 17709461] (inhibitor, inhibition; pIC50 6.2; human; PMID 17709461)
- compound 4q [PMID: 7650673] (inhibitor, inhibition; pIC50 7.2; human; PMID 7650673)
- compound 5 [PMID: 18754614] (inhibitor, inhibition; pIC50 5.3; rat; PMID 18754614)
- compound 5d [PMID: 7966163] (inhibitor, inhibition; pIC50 10.4; rat; PMID 7966163)
- compound 5j [PMID: 9216829] (inhibitor, inhibition; pIC50 7.9; rat; PMID 9216829)
- compound 5m [PMID: 9216829] (inhibitor, inhibition; pIC50 7.8; rat; PMID 9216829)
- compound 6 [Biller et al., 1991] (inhibitor, inhibition; pKi 7.4; rat)
- compound 6 [PMID: 7629799] (inhibitor, inhibition; pIC50 9.0; human; PMID 19191557)
- compound 6 [PMID: 7629799] (inhibitor, inhibition; pIC50 9.2; rat; PMID 8576905)
- compound 6 [PMID: 7629799] (inhibitor, inhibition; pIC50 9.2; rat; PMID 7629799)
- compound 6c [PMID: 7966163] (inhibitor, inhibition; pIC50 9.9; rat; PMID 7966163)
- compound 6d [PMID: 7966163] (inhibitor, inhibition; pIC50 10.1; rat; PMID 7966163)
- compound 6g [PMID: 7966163] (inhibitor, inhibition; pIC50 10.2; rat; PMID 7966163)
- compound 7 [Brinkman et al., 1996] (inhibitor, inhibition; pIC50 8.1; rat)
- compound 7 [PMID: 18754614] (inhibitor, inhibition; pIC50 5.2; rat; PMID 18754614)
- compound 7 [PMID: 8496919] (inhibitor, inhibition; pIC50 8.4; rat; PMID 8496919)
- compound 8 [Brinkman et al., 1996] (inhibitor, inhibition; pIC50 8.1; rat)
- compound 8 [PMID: 18754614] (inhibitor, inhibition; pIC50 5.7; rat; PMID 18754614)
- compound 8 [PMID: 19191557] (inhibitor, inhibition; pIC50 8.5; human; PMID 19191557)
- compound 9 [PMID: 18754614] (inhibitor, inhibition; pIC50 6.0; rat; PMID 18754614)
- zaragozic acid A (inhibitor, inhibition; pKi 9.6; human; PMID 7864626)
- zaragozic acid A (inhibitor, inhibition; pIC50 9.2; human; PMID 9473303)
- zaragozic acid A (inhibitor, inhibition; pKi 10.1; rat; PMID 8419946)
- zaragozic acid B (inhibitor, inhibition; pKi 10.5; rat; PMID 8419946)
- zaragozic acid C (inhibitor, inhibition; pKi 10.4; rat; PMID 8419946)